Pathway: lipoprotein biosynthesis (diacylglyceryl transfer)
Organism: Escherichia coli (strain SE11)

Class: Protein modification

Member: Phosphatidylglycerol--prolipoprotein diacylglyceryl transferase, gene lgt (ECSE_3085), UniProt B6I6M3, EC 2.5.1.145
  L-cysteinyl-[prolipoprotein] + a 1,2-diacyl-sn-glycero-3-phospho-(1'-sn-glycerol) = an S-1,2-diacyl-sn-glyceryl-L-cysteinyl-[prolipoprotein] + sn-glycerol 1-phosphate + H(+) [RHEA:56712]
  Location: Cell inner membrane; Multi-pass membrane protein
  Function: Catalyzes the transfer of the diacylglyceryl group from phosphatidylglycerol to the sulfhydryl group of the N-terminal cysteine of a prolipoprotein, the first step in the formation of mature lipoproteins.
  Evidence for the pathway: by sequence model
